CRNDE (Homo sapiens): relations recorded in Comparative Toxicogenomics Database
Gene-to-gene relations here were derived automatically, often by joining two papers through a shared chemical. They need not mean that one gene acts on the other.

CRNDE has its expression controlled by INS [PMID 28628672]; NOG [PMID 27188386].
CRNDE has its state changed by FLG [PMID 28525834, 31745603]; UGT2B15 [PMID 31745603, 33113465].
CRNDE is affected by 2,3,7,8-tetrachlorodibenzodioxine [PMID 29704546]; 3-isobutyl-1-methyl-7H-xanthine [PMID 28628672]; Arsenic [PMID 32525701]; CH-223191 [PMID 29704546]; aflatoxin B1 [PMID 27153756]; all-trans-retinoic acid [PMID 33167477]; aristolochic acid A [PMID 33212167]; bisphenol A [PMID 31601247, 36232920]; bisphenol F [PMID 28628672]; butanal [PMID 26079696]; carbamazepine [PMID 25979313]; cyclosporin A [PMID 27989131]; dexamethasone [PMID 28628672]; dorsomorphin [PMID 27188386]; indometacin [PMID 28628672]; methylparaben [PMID 31745603]; pentanal [PMID 26079696]; phenylmercury acetate [PMID 26272509, 27188386]; propofol [PMID 35238236]; sunitinib [PMID 31533062]; temozolomide [PMID 31758290]; tunicamycin [PMID 29453283]; valproic acid [PMID 25979313, 29154799].